UDP-N-acetyl-alpha-D-glucosamine biosynthesis in Coxiella burnetii (strain RSA 331 / Henzerling II)

Class: Nucleotide-sugar biosynthesis

Sub-pathway: N-acetyl-alpha-D-glucosamine 1-phosphate from alpha-D-glucosamine 6-phosphate (route II)
Step 2 of 2: Bifunctional protein GlmU, gene glmU (COXBURSA331_A2151), UniProt A9NBD3, EC 2.7.7.23, 2.3.1.157
  alpha-D-glucosamine 1-phosphate + acetyl-CoA = N-acetyl-alpha-D-glucosamine 1-phosphate + CoA + H(+) [RHEA:13725]
  N-acetyl-alpha-D-glucosamine 1-phosphate + UTP + H(+) = UDP-N-acetyl-alpha-D-glucosamine + diphosphate [RHEA:13509]
  Cofactors: Mg(2+)
  Location: Cytoplasm
  Function: Catalyzes the last two sequential reactions in the de novo biosynthetic pathway for UDP-N-acetylglucosamine (UDP-GlcNAc). The C-terminal domain catalyzes the transfer of acetyl group from acetyl coenzyme A to glucosamine-1-phosphate (GlcN-1-P) to produce N-acetylglucosamine-1-phosphate (GlcNAc-1-P), which is converted into UDP-GlcNAc by the transfer of uridine 5-monophosphate (from uridine 5-triphosphate), a reaction catalyzed by the N-terminal domain.
  Evidence for the pathway: by sequence model

Sub-pathway: UDP-N-acetyl-alpha-D-glucosamine from N-acetyl-alpha-D-glucosamine 1-phosphate
Step 1 of 1: Bifunctional protein GlmU, gene glmU (COXBURSA331_A2151), UniProt A9NBD3, EC 2.7.7.23, 2.3.1.157
  alpha-D-glucosamine 1-phosphate + acetyl-CoA = N-acetyl-alpha-D-glucosamine 1-phosphate + CoA + H(+) [RHEA:13725]
  N-acetyl-alpha-D-glucosamine 1-phosphate + UTP + H(+) = UDP-N-acetyl-alpha-D-glucosamine + diphosphate [RHEA:13509]
  Cofactors: Mg(2+)
  Location: Cytoplasm
  Function: Catalyzes the last two sequential reactions in the de novo biosynthetic pathway for UDP-N-acetylglucosamine (UDP-GlcNAc). The C-terminal domain catalyzes the transfer of acetyl group from acetyl coenzyme A to glucosamine-1-phosphate (GlcN-1-P) to produce N-acetylglucosamine-1-phosphate (GlcNAc-1-P), which is converted into UDP-GlcNAc by the transfer of uridine 5-monophosphate (from uridine 5-triphosphate), a reaction catalyzed by the N-terminal domain.
  Evidence for the pathway: by sequence model
